Drug: Dasantafil (USAN/INN)
KEGG drug D03657

[Properties]
* Formula: C22H28BrN5O5
* Exact mass: 521.1274
* Mol weight: 522.39

[Efficacy]
* Impotence therapy, Phosphodiesterase V inhibitor

[Targets]
* PDE5

[Pathways of the targets]
* cGMP-PKG signaling pathway (hsa04022)

[Class]
* Cardiovascular agent
* DG01509  Phosphodiesterase V inhibitor

[Classification]
* Drug groups > Cardiovascular agent > DG01509  Phosphodiesterase V inhibitor
* Target-based classification of drugs > Enzymes > Hydrolases (EC3) > Phosphodiesterases > PDE5

[Comment]
* Treatment of erectile dysfunction

[Cross-references]
* CAS: 569351-91-3
* PubChem: 17397754
* LigandBox: D03657
